Ectoine biosynthesis in Bordetella avium (strain 197N)

Class: Amine and polyamine biosynthesis

Sub-pathway: L-ectoine from L-aspartate 4-semialdehyde
Step 3 of 3: L-ectoine synthase, gene ectC (BAV2372), UniProt Q2KY19, EC 4.2.1.108
  (2S)-4-acetamido-2-aminobutanoate = L-ectoine + H2O [RHEA:17281]
  Evidence for the pathway: by sequence model
